Kinetic measurements of one enzymatic reaction
Homo sapiens: alkylglycerophosphoethanolamine phosphodiesterase (EC 3.1.4.39), ENPP2 (Q13822). Source: Identification of human plasma lysophospholipase D, a lysophosphatidic acid-producing enzyme, as autotaxin, a multifunctional phosphodiesterase (PMID 12176993).
  forward direction; tissue plasma; rate law Michaelis-Menten; pH 8, 37 °C; Km(1-Acyl-sn-glycero-3-phosphocholine) 0.00026 ± 0.0005 M, Vmax 2.861e-08 ± 6.111e-09 M s^-1
  forward direction; tissue liver; rate law Michaelis-Menten; recombinant; pH 8, 37 °C; Vmax 6.194e-08 ± 7.222e-10 M s^-1, Km(1-Acyl-sn-glycero-3-phosphocholine) 9e-05 ± 1e-06 M
Homo sapiens: alkylglycerophosphoethanolamine phosphodiesterase (EC 3.1.4.39), ENPP2 (Q13822). Source: Autotaxin hydrolyzes sphingosylphosphorylcholine to produce the regulator of migration, sphingosine-1-phosphate (PMID 14500380).
  forward direction; rate law Michaelis-Menten; recombinant; 37 °C; concentration(1-Acyl-sn-glycero-3-phosphocholine) 0 to 0.001 M, Km(1-Acyl-sn-glycero-3-phosphocholine) 0.0001 ± 3e-05 M, Vmax 0.0001967 ± 1.5e-05 mol s^-1 g^-1
Homo sapiens: alkylglycerophosphoethanolamine phosphodiesterase (EC 3.1.4.39), ENPP2 (Q13822). Source: Inhibition of autotaxin by lysophosphatidic acid and sphingosine 1-phosphate (PMID 15769751).
  forward direction; recombinant; pH 8; Km(1-Acyl-sn-glycero-3-phosphocholine) 0.00015 M
Rattus norvegicus: alkylglycerophosphoethanolamine phosphodiesterase (EC 3.1.4.39), Enpp2 (Q64610). Source: Autotaxin has lysophospholipase D activity leading to tumor cell growth and motility by lysophosphatidic acid production (PMID 12119361).
  forward direction; tissue liver; rate law Michaelis-Menten; recombinant; pH 9, 37 °C; concentration(1-Acyl-sn-glycero-3-phosphocholine) 0 to 0.001 M, Km(1-Acyl-sn-glycero-3-phosphocholine) 0.00025 M, Vmax 0.00015 mol s^-1 g^-1
Rattus norvegicus: alkylglycerophosphoethanolamine phosphodiesterase (EC 3.1.4.39), Enpp2 (Q64610). Source: Identification of human plasma lysophospholipase D, a lysophosphatidic acid-producing enzyme, as autotaxin, a multifunctional phosphodiesterase (PMID 12176993).
  forward direction; tissue liver; rate law Michaelis-Menten; recombinant; pH 8, 37 °C; Vmax 1.797e-07 ± 3.694e-08 M s^-1, Km(1-Acyl-sn-glycero-3-phosphocholine) 0.00011 ± 1e-05 M

Reaction: H2O + 1-Acyl-sn-glycero-3-phosphocholine <-> Choline + 2-Lysophosphatidate (SABIO-RK)